Scheme of reactions proposed for Rho pathway modelling
Deciphering the Role of Wnt and Rho Signaling Pathway in iPSC-Derived ARVC Cardiomyocytes by In Silico Mathematical Modeling. Elvira Immacolata Parrotta, et al. Int J Mol Sci. 2021 Feb;22(4):2004. PMC7923182, Figure 11

Possible Homo sapiens genes, matched automatically to the figure's text: WNT5B, DAAM1, RHOA
